Organism: Vibrio cholerae O1 biovar eltor str. N16961
Source: RegPrecise 3
Regulator type: Transcription factor
Regulation mode: repressor
Size: 5 genes in 2 operons
Method: comparative genomics reconstruction; positions are relative to the first gene's start codon

Regulated operons:
- bioB-bioF-bioC-bioD. Site: ATGTAAACC-(15)-TGTTGACAG at -93 (score 8.2). Genes: bioB (VC1112): Biotin synthase (EC 2.8.1.6); bioF (VC1113): 8-amino-7-oxononanoate synthase (EC 2.3.1.47); bioC (VC1114): Biotin synthesis protein bioC; bioD (VC1115): Dethiobiotin synthetase (EC 6.3.3.3).
- bioA. Site: CTGTCAACA-(15)-GGTTTACAT at -66 (score 8.2). Genes: bioA (VC1111): Adenosylmethionine-8-amino-7-oxononanoate aminotransferase (EC 2.6.1.62).

Regulon: BirA regulon
Biological process: Biotin biosynthesis
Effector: Biotin
Regulator family: BirA
Regulator locus tag: VC0319
Regulog: BirA - Vibrionales
